T-box(Arg) regulon
Lactobacillus helveticus DPC 4571, RegPrecise 3

Biological process: Amino acid metabolism
Effector: Arg-tRNA
Regulator family: RF00230
Regulog: T-box(Arg) - Lactobacillaceae
Regulator type: RNA regulatory element
Size: 1 genes in 1 operons
Method: comparative genomics reconstruction; positions are relative to the first gene's start codon

Regulated operons:
- argS. Element: CCAGTAAGTTAGAAG... at -215 (score 63.6). Genes: argS (lhv_1699): Arginyl-tRNA synthetase (EC 6.1.1.19).
